# CcmR regulon

Organism: Cyanothece sp. PCC 7425
Source: RegPrecise 3
Regulator type: Transcription factor
Regulation mode: repressor
Size: 15 genes in 4 operons
Method: comparative genomics reconstruction; positions are relative to the first gene's start codon

Regulated operons:
Operon mnhC-mnhD-mnhE-mnhF-mnhG-slr2011-mnhB
  Site: ATTTATAAATATCTAT at -121 (score 4.7)
  mnhC (Cyan7425_3542): Na/H antiporter, subunit C
  mnhD (Cyan7425_3543): Na/H antiporter, subunit D
  mnhE (Cyan7425_3544): Predicted Na/H antiporter, subunit E
  mnhF (Cyan7425_3545): Na/H antiporter, subunit F
  mnhG (Cyan7425_3546): Na/H antiporter, subunit G
  slr2011 (Cyan7425_3547): Predicted subunit of the Na/H antiporter
  mnhB (Cyan7425_3548): Na/H antiporter, subunit B
Operon sbtA-sbtB
  Site: TTTTACCTATGTCTAT at -94 (score 4.2)
  sbtA (Cyan7425_5063): High-affinity, low-flux sodium dependent bicarbonate transporter
  sbtB (Cyan7425_5062): Predicted membrane protein
Operon cmpA-cmpB-cmpC-cmpD-cce_1687
  Site: ATAGACTTAGGGCTAT at -286 (score 5.2)
  cmpA (Cyan7425_4925): Bicarbontate ABC transporter, substrate-binding protein
  cmpB (Cyan7425_4924): Bicarbontate ABC transporter, permease protein
  cmpC (Cyan7425_4923): Bicarbontate ABC transporter, ATP-binding protein 1
  cmpD (Cyan7425_4922): Bicarbontate ABC transporter, ATP-binding protein 2
  cce_1687 (Cyan7425_4921): Predicted membrane protein (COG3431)
Operon ccmR
  Site: ATAGATTTTTGTCTAT at -93 (score 5.9)
  ccmR (Cyan7425_3855): Carbon assimilation transcriptional regulator, LysR family

Biological process: Carbon dioxide fixation
Regulator family: LysR
Regulator locus tag: Cyan7425_3855
Regulog: CcmR - Cyanobacteria
